PathWhiz transport with no transporter recorded (Mus musculus)

PE(20:4(8Z,11Z,14Z,17Z)/22:0): Mitochondrial Inner Membrane => Mitochondrial membrane
PE(20:4(8Z,11Z,14Z,17Z)/22:0): Endoplasmic Reticulum Membrane => Mitochondrial membrane
PC(20:4(8Z,11Z,14Z,17Z)/22:0): Endoplasmic Reticulum Membrane <=> Mitochondrial membrane
PE(20:4(8Z,11Z,14Z,17Z)/22:1(13Z)): Mitochondrial Inner Membrane => Mitochondrial membrane
PE(20:4(8Z,11Z,14Z,17Z)/22:1(13Z)): Endoplasmic Reticulum Membrane => Mitochondrial membrane
PC(20:4(8Z,11Z,14Z,17Z)/22:1(13Z)): Endoplasmic Reticulum Membrane <=> Mitochondrial membrane
PE(20:4(8Z,11Z,14Z,17Z)/22:2(13Z,16Z)): Mitochondrial Inner Membrane => Mitochondrial membrane
PE(20:4(8Z,11Z,14Z,17Z)/22:2(13Z,16Z)): Endoplasmic Reticulum Membrane => Mitochondrial membrane
PC(20:4(8Z,11Z,14Z,17Z)/22:2(13Z,16Z)): Endoplasmic Reticulum Membrane <=> Mitochondrial membrane
PE(20:4(8Z,11Z,14Z,17Z)/22:4(7Z,10Z,13Z,16Z)): Mitochondrial Inner Membrane => Mitochondrial membrane
PE(20:4(8Z,11Z,14Z,17Z)/22:4(7Z,10Z,13Z,16Z)): Endoplasmic Reticulum Membrane => Mitochondrial membrane
PC(20:4(8Z,11Z,14Z,17Z)/22:4(7Z,10Z,13Z,16Z)): Endoplasmic Reticulum Membrane <=> Mitochondrial membrane
PE(20:4(8Z,11Z,14Z,17Z)/22:5(4Z,7Z,10Z,13Z,16Z)): Mitochondrial Inner Membrane => Mitochondrial membrane
PE(20:4(8Z,11Z,14Z,17Z)/22:5(4Z,7Z,10Z,13Z,16Z)): Endoplasmic Reticulum Membrane => Mitochondrial membrane
PC(20:4(8Z,11Z,14Z,17Z)/22:5(4Z,7Z,10Z,13Z,16Z)): Endoplasmic Reticulum Membrane <=> Mitochondrial membrane
PE(20:4(8Z,11Z,14Z,17Z)/22:5(7Z,10Z,13Z,16Z,19Z)): Mitochondrial Inner Membrane => Mitochondrial membrane
PE(20:4(8Z,11Z,14Z,17Z)/22:5(7Z,10Z,13Z,16Z,19Z)): Endoplasmic Reticulum Membrane => Mitochondrial membrane
PC(20:4(8Z,11Z,14Z,17Z)/22:5(7Z,10Z,13Z,16Z,19Z)): Endoplasmic Reticulum Membrane <=> Mitochondrial membrane
PE(20:4(8Z,11Z,14Z,17Z)/22:6(4Z,7Z,10Z,13Z,16Z,19Z)): Mitochondrial Inner Membrane => Mitochondrial membrane
PE(20:4(8Z,11Z,14Z,17Z)/22:6(4Z,7Z,10Z,13Z,16Z,19Z)): Endoplasmic Reticulum Membrane => Mitochondrial membrane
PC(20:4(8Z,11Z,14Z,17Z)/22:6(4Z,7Z,10Z,13Z,16Z,19Z)): Endoplasmic Reticulum Membrane <=> Mitochondrial membrane
PE(20:4(8Z,11Z,14Z,17Z)/24:0): Mitochondrial Inner Membrane => Mitochondrial membrane
PE(20:4(8Z,11Z,14Z,17Z)/24:0): Endoplasmic Reticulum Membrane => Mitochondrial membrane
PC(20:4(8Z,11Z,14Z,17Z)/24:0): Endoplasmic Reticulum Membrane <=> Mitochondrial membrane
PE(20:4(8Z,11Z,14Z,17Z)/24:1(15Z)): Mitochondrial Inner Membrane => Mitochondrial membrane
PE(20:4(8Z,11Z,14Z,17Z)/24:1(15Z)): Endoplasmic Reticulum Membrane => Mitochondrial membrane
PC(20:4(8Z,11Z,14Z,17Z)/24:1(15Z)): Endoplasmic Reticulum Membrane <=> Mitochondrial membrane
PE(20:5(5Z,8Z,11Z,14Z,17Z)/20:5(5Z,8Z,11Z,14Z,17Z)): Mitochondrial Inner Membrane => Mitochondrial membrane
PE(20:5(5Z,8Z,11Z,14Z,17Z)/20:5(5Z,8Z,11Z,14Z,17Z)): Endoplasmic Reticulum Membrane => Mitochondrial membrane
PC(20:5(5Z,8Z,11Z,14Z,17Z)/20:5(5Z,8Z,11Z,14Z,17Z)): Endoplasmic Reticulum Membrane <=> Mitochondrial membrane
PE(20:5(5Z,8Z,11Z,14Z,17Z)/22:0): Mitochondrial Inner Membrane => Mitochondrial membrane
PE(20:5(5Z,8Z,11Z,14Z,17Z)/22:0): Endoplasmic Reticulum Membrane => Mitochondrial membrane
PC(20:5(5Z,8Z,11Z,14Z,17Z)/22:0): Endoplasmic Reticulum Membrane <=> Mitochondrial membrane
PE(20:5(5Z,8Z,11Z,14Z,17Z)/22:1(13Z)): Mitochondrial Inner Membrane => Mitochondrial membrane
PE(20:5(5Z,8Z,11Z,14Z,17Z)/22:1(13Z)): Endoplasmic Reticulum Membrane => Mitochondrial membrane
PC(20:5(5Z,8Z,11Z,14Z,17Z)/22:1(13Z)): Endoplasmic Reticulum Membrane <=> Mitochondrial membrane
PE(20:5(5Z,8Z,11Z,14Z,17Z)/22:2(13Z,16Z)): Mitochondrial Inner Membrane => Mitochondrial membrane
PE(20:5(5Z,8Z,11Z,14Z,17Z)/22:2(13Z,16Z)): Endoplasmic Reticulum Membrane => Mitochondrial membrane
PC(20:5(5Z,8Z,11Z,14Z,17Z)/22:2(13Z,16Z)): Endoplasmic Reticulum Membrane <=> Mitochondrial membrane
PE(20:5(5Z,8Z,11Z,14Z,17Z)/22:4(7Z,10Z,13Z,16Z)): Mitochondrial Inner Membrane => Mitochondrial membrane
PE(20:5(5Z,8Z,11Z,14Z,17Z)/22:4(7Z,10Z,13Z,16Z)): Endoplasmic Reticulum Membrane => Mitochondrial membrane
PC(20:5(5Z,8Z,11Z,14Z,17Z)/22:4(7Z,10Z,13Z,16Z)): Endoplasmic Reticulum Membrane <=> Mitochondrial membrane
PE(20:5(5Z,8Z,11Z,14Z,17Z)/22:5(4Z,7Z,10Z,13Z,16Z)): Mitochondrial Inner Membrane => Mitochondrial membrane
PE(20:5(5Z,8Z,11Z,14Z,17Z)/22:5(4Z,7Z,10Z,13Z,16Z)): Endoplasmic Reticulum Membrane => Mitochondrial membrane
PC(20:5(5Z,8Z,11Z,14Z,17Z)/22:5(4Z,7Z,10Z,13Z,16Z)): Endoplasmic Reticulum Membrane <=> Mitochondrial membrane
PE(20:5(5Z,8Z,11Z,14Z,17Z)/22:5(7Z,10Z,13Z,16Z,19Z)): Mitochondrial Inner Membrane => Mitochondrial membrane
PE(20:5(5Z,8Z,11Z,14Z,17Z)/22:5(7Z,10Z,13Z,16Z,19Z)): Endoplasmic Reticulum Membrane => Mitochondrial membrane
PC(20:5(5Z,8Z,11Z,14Z,17Z)/22:5(7Z,10Z,13Z,16Z,19Z)): Endoplasmic Reticulum Membrane <=> Mitochondrial membrane
PE(20:5(5Z,8Z,11Z,14Z,17Z)/22:6(4Z,7Z,10Z,13Z,16Z,19Z)): Mitochondrial Inner Membrane => Mitochondrial membrane
PE(20:5(5Z,8Z,11Z,14Z,17Z)/22:6(4Z,7Z,10Z,13Z,16Z,19Z)): Endoplasmic Reticulum Membrane => Mitochondrial membrane
PC(20:5(5Z,8Z,11Z,14Z,17Z)/22:6(4Z,7Z,10Z,13Z,16Z,19Z)): Endoplasmic Reticulum Membrane <=> Mitochondrial membrane
PE(20:5(5Z,8Z,11Z,14Z,17Z)/24:0): Mitochondrial Inner Membrane => Mitochondrial membrane
PE(20:5(5Z,8Z,11Z,14Z,17Z)/24:0): Endoplasmic Reticulum Membrane => Mitochondrial membrane
PC(20:5(5Z,8Z,11Z,14Z,17Z)/24:0): Endoplasmic Reticulum Membrane <=> Mitochondrial membrane
PE(20:5(5Z,8Z,11Z,14Z,17Z)/24:1(15Z)): Mitochondrial Inner Membrane => Mitochondrial membrane
PE(20:5(5Z,8Z,11Z,14Z,17Z)/24:1(15Z)): Endoplasmic Reticulum Membrane => Mitochondrial membrane
PC(20:5(5Z,8Z,11Z,14Z,17Z)/24:1(15Z)): Endoplasmic Reticulum Membrane <=> Mitochondrial membrane
PE(22:0/22:0): Mitochondrial Inner Membrane => Mitochondrial membrane
PE(22:0/22:0): Endoplasmic Reticulum Membrane => Mitochondrial membrane
PC(22:0/22:0): Endoplasmic Reticulum Membrane <=> Mitochondrial membrane
PE(22:0/22:1(13Z)): Mitochondrial Inner Membrane => Mitochondrial membrane
PE(22:0/22:1(13Z)): Endoplasmic Reticulum Membrane => Mitochondrial membrane
PC(22:0/22:1(13Z)): Endoplasmic Reticulum Membrane <=> Mitochondrial membrane
PE(22:0/22:2(13Z,16Z)): Mitochondrial Inner Membrane => Mitochondrial membrane
PE(22:0/22:2(13Z,16Z)): Endoplasmic Reticulum Membrane => Mitochondrial membrane
PC(22:0/22:2(13Z,16Z)): Endoplasmic Reticulum Membrane <=> Mitochondrial membrane
PE(22:0/22:4(7Z,10Z,13Z,16Z)): Mitochondrial Inner Membrane => Mitochondrial membrane
PE(22:0/22:4(7Z,10Z,13Z,16Z)): Endoplasmic Reticulum Membrane => Mitochondrial membrane
PC(22:0/22:4(7Z,10Z,13Z,16Z)): Endoplasmic Reticulum Membrane <=> Mitochondrial membrane
PE(22:0/22:5(4Z,7Z,10Z,13Z,16Z)): Mitochondrial Inner Membrane => Mitochondrial membrane
PE(22:0/22:5(4Z,7Z,10Z,13Z,16Z)): Endoplasmic Reticulum Membrane => Mitochondrial membrane
PC(22:0/22:5(4Z,7Z,10Z,13Z,16Z)): Endoplasmic Reticulum Membrane <=> Mitochondrial membrane
PE(22:0/22:5(7Z,10Z,13Z,16Z,19Z)): Mitochondrial Inner Membrane => Mitochondrial membrane
PE(22:0/22:5(7Z,10Z,13Z,16Z,19Z)): Endoplasmic Reticulum Membrane => Mitochondrial membrane
PC(22:0/22:5(7Z,10Z,13Z,16Z,19Z)): Endoplasmic Reticulum Membrane <=> Mitochondrial membrane
PE(22:0/22:6(4Z,7Z,10Z,13Z,16Z,19Z)): Mitochondrial Inner Membrane => Mitochondrial membrane
PE(22:0/22:6(4Z,7Z,10Z,13Z,16Z,19Z)): Endoplasmic Reticulum Membrane => Mitochondrial membrane
PC(22:0/22:6(4Z,7Z,10Z,13Z,16Z,19Z)): Endoplasmic Reticulum Membrane <=> Mitochondrial membrane
PE(22:0/24:0): Mitochondrial Inner Membrane => Mitochondrial membrane
PE(22:0/24:0): Endoplasmic Reticulum Membrane => Mitochondrial membrane
PC(22:0/24:0): Endoplasmic Reticulum Membrane <=> Mitochondrial membrane
PE(22:0/24:1(15Z)): Mitochondrial Inner Membrane => Mitochondrial membrane
PE(22:0/24:1(15Z)): Endoplasmic Reticulum Membrane => Mitochondrial membrane
PC(22:0/24:1(15Z)): Endoplasmic Reticulum Membrane <=> Mitochondrial membrane
PE(22:1(13Z)/22:1(13Z)): Mitochondrial Inner Membrane => Mitochondrial membrane
PE(22:1(13Z)/22:1(13Z)): Endoplasmic Reticulum Membrane => Mitochondrial membrane
PC(22:1(13Z)/22:1(13Z)): Endoplasmic Reticulum Membrane <=> Mitochondrial membrane
PE(22:1(13Z)/22:2(13Z,16Z)): Mitochondrial Inner Membrane => Mitochondrial membrane
PE(22:1(13Z)/22:2(13Z,16Z)): Endoplasmic Reticulum Membrane => Mitochondrial membrane
PC(22:1(13Z)/22:2(13Z,16Z)): Endoplasmic Reticulum Membrane <=> Mitochondrial membrane
PE(22:1(13Z)/22:4(7Z,10Z,13Z,16Z)): Mitochondrial Inner Membrane => Mitochondrial membrane
PE(22:1(13Z)/22:4(7Z,10Z,13Z,16Z)): Endoplasmic Reticulum Membrane => Mitochondrial membrane
PC(22:1(13Z)/22:4(7Z,10Z,13Z,16Z)): Endoplasmic Reticulum Membrane <=> Mitochondrial membrane
PE(22:1(13Z)/22:5(4Z,7Z,10Z,13Z,16Z)): Mitochondrial Inner Membrane => Mitochondrial membrane
PE(22:1(13Z)/22:5(4Z,7Z,10Z,13Z,16Z)): Endoplasmic Reticulum Membrane => Mitochondrial membrane